EC 3.4.22.1: cathepsin B (BRENDA) (part 8 of 17)
Reaction: Hydrolysis of proteins with broad specificity for peptide bonds. Preferentially cleaves -Arg-Arg-/- bonds in small molecule substrates (thus differing from cathepsin L). In addition to being an endopeptidase, shows peptidyl-dipeptidase activity, liberating C-terminal dipeptides
Localisation in Homo sapiens: lysosome [Barrett 1981, Laurent-Matha 2006, Premzl 2006, Hoang 2008a, Nagaraj 2006, Rhee 2009, Kim 2008, Czyzewska 2008, Yamaguchi 2008, Elkaim 2008, Ha 2008, Pucer 2010, Kenig 2010, Colella 2010, Bhoopathi 2010, Tomoo 2010, Huryn 2009, Spencer 2009a, Casini 2010, Kolwijck 2010a, Mirkovic 2009, Moles 2009, Duncan 2009, Puissant 2010, Joy 2010]; lysosome [Gole 2009, Murata 2010, Zhang 2017, Sosic 2018]; extracellular [Premzl 2006, Herszenyi 2008b]; Alexa Fluor 488 labeled intracellular cathepsin B is localized in vesicle-like structures in the perinuclear region of HUVECs [Premzl 2006]; cytosol [Hasan 2006, Chen 2018]; membrane [Hasan 2006]; extracellular (cathepsin B is secreted as an inactive precursor form, up-regulation of cathepsin B expression and enhanced secretion in mitochondrial DNA-depleted osteosarcoma cells resulting, at least in part, from the activation of the transcription factor NF-kappaB) [Hamer 2009]; caveola (of the lysosomal fraction, co-localization of active cathepsin B and its cell surface binding partners, S100A/p11 of the annexin II heterotetramer, to caveolae of human umbilical vein endothelial cells and colorectal carcinoma cells) [Cavallo-Medved 2009]; extracellular (secereted enzyme) [Tsai 2009]; lysosome (intracellular localization) [Tsai 2009]; the enzyme is secreted to blood or body fluids in patients with cancers such as leptomeningeal metastasis or hepatocellular carcinoma [Tsai 2009]; endosome (cathepsin B is synthesised as a pre-pro-enzyme and the primary pathways for its normal trafficking to the lysosome utilise mannose-6-phosphate receptors. Inactive pro-cathepsin-B is processed to active single and double chain forms of cathepsin-B in the late endosomes and lysosomes, respectively) [Devetzi 2009]; extracellular (under certain conditions cathepsin-B may be secreted extracellularly as a pro-enzyme that requires proteolytic activation) [Devetzi 2009]; lysosome (cathepsin B is synthesised as a pre-pro-enzyme and the primary pathways for its normal trafficking to the lysosome utilise mannose-6-phosphate receptors. Inactive pro-cathepsin-B is processed to active single and double chain forms of cathepsin-B in the late endosomes and lysosomes, respectively) [Devetzi 2009]; vesicle (tumor-shed microvesicle) [Giusti 2008]; extracellular (e.g. secreted from monocytes and macrophages) [Geraghty 2008]; cytoplasm (phagocytosis of crystalline silica induces lysosomal destabilization and subsequent release of cathepsin B into the cytoplasm, leading to NALP3 activation) [Morishige 2010]
Localisation in Homo sapiens: lysosome (phagocytosis of crystalline silica induces lysosomal destabilization and subsequent release of cathepsin B into the cytoplasm, leading to NALP3 activation) [Morishige 2010]; release of specific proteases such as cathepsin B seems to be causally related to inflammasome activation [Morishige 2010]; extracellular (secreted by microglia) [Hwang 2009b]; extracellular (secretion to the cell culture medium) [Moles 2009]; imatinib mediates redistribution of cathepsin B, Iiatinib or BCR-ABL knockdown induces lysosomal membrane permeabilization that culminates in activation and redistribution of cathepsin B into the cytoplasm of chronic myelogenous leukemia cells [Puissant 2010]; cytoplasm [Mijanovic 2019]; lysosome (stress stimulated secretion from the lysosomes) [Mijanovic 2019]; mitochondrion [Mijanovic 2019]
Source tissue in Homo sapiens: liver [Brzin 1988, Rich 1986, Barrett 1981, Musil 1991, Melo 2001, Cathers 2002, Taggart 2001, Del Nery 2000, Lindkvist 2006, Taha 2006, Gunatilleke 2008b, Fricker 2008, Schenker 2008, Huryn 2009, Moles 2009, Asai 2011, Wisastra 2011, Edem 2014]; sputum [Buttle 1988]; kidney [Baricos 1988, Gounaris 1982]; breast cancer cell [Simon 1986, Mijanovic 2019]; renal cortex [Gounaris 1982]; placenta [Evans 1978, Swanson 1974, Nakagomi 2002]; colorectal cancer cell [Troy 2004, Herszenyi 2008a, Cavallo-Medved 2009, Bian 2015]; colorectal mucosa [Troy 2004]; fibroblast [Laurent-Matha 2006]; HUVEC cell [Premzl 2006]; bronchoalveolar lavage fluid (contains the inactive zymogen) [Serveau-Avesque 2006]; lung [Serveau-Avesque 2006]; THP-1 cell [Fujisawa 2007, Ha 2008, Morishige 2010, Duncan 2009]; epidermis [Bueth 2007]; HaCaT cell [Bueth 2007]; keratinocyte [Bueth 2007]; NHEK cell [Bueth 2007]; T-24 cell [Sandes 2007]; oral squamous cell carcinoma cell [Nagaraj 2006]; melanoma cell [Hasan 2006, Mijanovic 2019]; gingival fluid (from distal sulcus, in periodontitis) [Rhee 2009]; tooth (enzyme before and after canine extraction, force application reduces the enzyme activity in gingival crevicular fluid to 41.5% of maximal activity) [Rhee 2009]; 143B cell [Hamer 2009]; osteosarcoma cell (up-regulation of cathepsin B expression and enhanced secretion in mitochondrial DNA-depleted osteosarcoma cells resulting, at least in part, from the activation of the transcription factor NF-kappaB) [Hamer 2009]; commercial preparation (recombinant enzyme) [Kim 2008, Schenker 2008, Puissant 2010]; adenoma cell (tubular adenomas with low grade dysplasia and tubulovillous adenomas with high grade dysplasia) [Herszenyi 2008a]; quantitative determination of cathepsin B tissue distribution [Herszenyi 2008a]; ulcerative colitis disease specific cell type [Herszenyi 2008a]; carcinoma cell [Abu Ajaj 2009]; MDA-MB-435 cell [Abu Ajaj 2009]; PANC-1 cell (expresses Sonic Hedgehog) [Hwang 2009a]; pancreatic cancer cell (from pancreatic ductal adenocarcinoma tissue) [Hwang 2009a]; serum enzyme levels in serum from patients with colorectal, gastric, hepatocellular, or pancreatic cancers and gastric epithelial dysplasia, overview [Herszenyi 2008b]; colonic cancer cell [Cavallo-Medved 2009]; endothelial cell (umbilical vein endothelial cells, caveolae) [Cavallo-Medved 2009]; HCT-116 cell [Cavallo-Medved 2009]; liver (lysosomal enzyme) [Tsai 2009]; serum (extracellular, secreted enzyme, the enzyme content is higher in blood from patients with pelvic inflammatory disease compared to control healthy women, overview) [Tsai 2009]
Source tissue in Homo sapiens: gastric cancer cell (of a more aggressive tumor type, cathepsin B is most common in the intestinal type tumors infiltrating the whole gastric wall) [Czyzewska 2008]; intestine [Czyzewska 2008]; liver cancer cell (higher levels of cathepsin B) [Czyzewska 2008]; lymphoma cell (higher levels of cathepsin B) [Czyzewska 2008]; endometrial cancer cell line (endometrial glands and epithelial cells, and also stroma) [Devetzi 2009]; fibroblast (gingival) [Yamaguchi 2008]; gingiva [Yamaguchi 2008, Elkaim 2008]; JNK inhibition, but not p44/42 MAPK inhibition, significantly diminishes interleukin-6/soluble form of IL-6 receptor-induced cathepsin B production [Yamaguchi 2008]; epithelial cell (oral) [Elkaim 2008]; bone marrow (macrophages) [Ha 2008]; macrophage (from bone marrow) [Ha 2008]; CABA I cell [Giusti 2008]; fibrosarcoma cell [Giusti 2008]; HT-1080 cell [Giusti 2008]; ovary carcinoma cell [Giusti 2008]; umbilical vein endothelial cell [Giusti 2008]; artery (cerebral arterial walls) [Aoki 2008]; brain (cathepsin B is expressed in cerebral aneurysms and aneurysmal walls, and promotes the progression of cerebral aneurysms) [Aoki 2008]; immunohistochemic expression analysis in cerebral arterial walls and aneurysms, overview [Aoki 2008]; bronchoalveolar lavage fluid (from patients with alpha1-antitrypsin deficiency, pneumonia and healthy individuals) [Geraghty 2008]; U-937 cell [Geraghty 2008]; HK-2 cell (a human proximal tubular epithelial cell line) [Wang 2008]; astrocyte [Colin 2009]; glioblastoma cell (the most frequent malignant brain tumor in adults, increased expression of cathepsin B compared to healthy astrocytes, immunohistochemic and expression analysis, overview) [Colin 2009]; endothelial cell (human umbilical vein endothelial cells, HUVECs) [Li 2009a]; umbilical vein (human umbilical vein endothelial cells, HUVECs) [Li 2009a]; glioblastoma cell [Momeny 2010]; U-87MG cell [Momeny 2010, Bien 2010]; commercial preparation [Hwang 2009b]; glioma cell (astrocytic) [Hwang 2009b]; microglia [Hwang 2009b]; U-373MG cell (glioma cell line) [Hwang 2009b]; U-87MG cell (glioma cell line) [Hwang 2009b]; glioblastoma cell (upregulation of CatB) [Pucer 2010]; U-87MG cell (upregulation of CatB) [Pucer 2010]; B-lymphocyte (primary, expression analysis, overview) [Song 2010]; dendritic cell (myeloid and plasmacytoid dendritic cells differ in their cathepsin distribution, overview) [Song 2010]; HMEC-1 cell (microvascular endothelial cells) [Kenig 2010]
Source tissue in Homo sapiens: U-87MG cell (glioblastoma cells) [Kenig 2010]; IMR-32 cell [Colella 2010]; neuroblastoma cell [Colella 2010]; SK-N-SH cell [Colella 2010]; D-283MED cell (a medulloblastoma cell line) [Bhoopathi 2010]; DAOY cell (a medulloblastoma cell line) [Bhoopathi 2010]; neuroectodermal tumor cell [Bhoopathi 2010]; primitive neuroectodermal tumor cell [Bhoopathi 2010]; SH-SY5Y cell (a neuroblastoma cell line) [Bhoopathi 2010]; A2780/S cell (an ovarian cancer cell line) [Spencer 2009a]; ovarian cyst fluid [Kolwijck 2010a]; ovary cancer cell (epithelial, cathepsin B is significantly higher in patients older than compared with patients younger than 57 years of age) [Kolwijck 2010a]; hepatic stellate cell [Moles 2009]; LX-2 cell (an immortalized hepatic stellate cell line) [Moles 2009]; B-lymphocyte (primary) [Reich 2009]; dendritic cell (primary) [Reich 2009]; mononuclear cell (from peripheral blood) [Reich 2009]; ovarian cyst fluid of ovarian tumors, the levels of CatB depend on the tumor subtypes, overview. CatB levels are signifiantly higher in cystic fluid of malignant serous tumors compared to those found in benign serous tumors [Kolwijck 2010b]; mononuclear cell (peripheral blood) [Duncan 2009]; urethra [Duncan 2009]; uterine cervix [Duncan 2009]; K-562 cell [Puissant 2010]; leukemia cell (chronic myelogenous) [Puissant 2010]; HCT-116 cell (a colon adenocarcinoma cell line) [Joy 2010]; glioblastoma cell (expression of cathepsins B, L and S gradually increases in the progression from benign astrocytoma to the malignant glioblastoma) [Gole 2009]; SNB-19 cell (a glioblastoma cell line) [Gole 2009]; U-87MG cell (a glioblastoma cell line) [Gole 2009]; MCF-7 cell (a breast cancer cell line) [Murata 2010]; NCI-H460 cell (a lung non-small cell cancer cell line) [Murata 2010]; NCI/ADR cell (a drug-resistant breast cancer cell line) [Murata 2010]; OVCAR-3 cell (an ovarian cancer cell line) [Murata 2010]; PC-3 cell (a prostate cancer cell line) [Murata 2010]; RCC 786-O cell (a kidney cancer cell line) [Murata 2010]; SCC-15 cell (a tongue cancer cell line) [Murata 2010]; SCC-4 cell (a tongue cancer cell line) [Murata 2010]; UACC-62 cell (a melanoma cell line) [Murata 2010]; Caco-2 cell [Bien 2010]; HeLa cell [Bien 2010]; Hep-G2 cell [Bien 2010, Morchang 2013]; LN-18 cell [Bien 2010]; PaTuO-2 cell [Bien 2010]; H4 neuroglioma cell [Asai 2011]; neuroglioma cell [Asai 2011]; umbilical cord (highest expression in Wharton's jelly and the lowest in the umbilical cord arteries) [Gogiel 2012]
Source tissue in Homo sapiens: blood plasma [Wyczalkowska-Tomasik 2012]; colorectal cancer cell line [Bian 2015]; chondrocyte [Mijanovic 2019]; colonic adenocarcinoma cell [Mijanovic 2019]; rheumatoid arthritis disease specific synovial tissue [Mijanovic 2019]; T/C-28a2 cell [Mijanovic 2019]; peripheral blood mononuclear cell [Chen 2018]; HT-29 cell [Kryczka 2019]
Post-translational modification in Homo sapiens: side-chain modification (glycoprotein) [Buttle 1988]; proteolytic modification (of C- and of N-terminus, autocatalytic processing, precursor forms are inactive) [Quraishi 2001]; proteolytic modification (cathepsin B is secreted as an inactive precursor form and activated by cleavage through pepsin at pH 3.5) [Hamer 2009]; proteolytic modification (cathepsin B is synthesised as a pre-pro-enzyme and the primary pathways for its normal trafficking to the lysosome utilise mannose-6-phosphate receptors. Inactive pro-cathepsin-B is processed to active single and double chain forms of cathepsin-B in the late endosomes and lysosomes, respectively. Under certain conditions cathepsin-B may be secreted extracellularly as a pro-enzyme that requires proteolytic activation) [Devetzi 2009]; glycoprotein (glycosylation at Ser115) [Redzynia 2008]; proteolytic modification (autocatalytic activation of the purified proenzyme in 20 mM sodium acetate, pH 5.0, 1mM EDTA, for 5 days) [Redzynia 2008]; proteolytic modification (the autocatalytic processing of procathepsin B is triggered by proenzyme activity, overview) [Pungercar 2009]; proteolytic modification (cathepsin B is first expressed as a 44 kDa inactive precursor which then undergoes maturation to produce a 33 kDa lysosome enzyme later converted to a final active form composed of two (24 and 5 kDa) subunits) [Mijanovic 2019]
Variants in Homo sapiens: D22A (sensitive to autocatalytic degradation at both 0°C and 25°C) [Krupa 2002]; D22A/H110A (dramatic loss of exopeptidase activity) [Krupa 2002]; H110A (slight loss of activity at 0°C, half-life at 25°C about 9 h) [Krupa 2002]; H111A (decrease in exopeptidase activity) [Krupa 2002]; H110A (4fold decrease in pH stability compared to wild type, inhibition by heparin similar to wild type) [Almeida 2001]; H111A (presence of heparin does not affect Km-value, heparin is not inhibitory) [Almeida 2001]; C29A (inactive mutant) [Redzynia 2008]; C29A/H110A/S115A (an inactive, non-glycosylated cathepsin B mutant) [Redzynia 2008]; H110A/S115A (a non-glycosylated cathepsin B mutant) [Redzynia 2008]; S115A (a non-glycosylated cathepsin B mutant) [Redzynia 2008]; cathepsin B gene silencing by using cathepsin B small interfering RNA, siRNA, overview [Giusti 2008]; downregulation of CatB by siRNA leads to 33% residual activity of CatB, but has no effect on caspase 3/7 activation [Pucer 2010]; K39A/R40A (site-directed mutagenesis, the mutant procathepsin B performs autocatalytic activation 2fold faster compared to the wild-type variant) [Pungercar 2009]; L41A (site-directed mutagenesis, the mutant procathepsin B performs autocatalytic activation 2fold faster compared to the wild-type variant) [Pungercar 2009]; autocatalytic activation of procathepsin B is largely insensitive to mutations in the cleavage site region [Pungercar 2009]; R40A (site-directed mutagenesis, the mutant procathepsin B performs autocatalytic activation 2fold faster compared to wild-type variant) [Pungercar 2009]; cathepsin B silencing by siRNA transfection decreases hepatic stellate cell proliferation and the expression of phenotypic markers of hepatic stellate cell activation, overview [Moles 2009]; H110A/S115A (site-directed mutagenesis, the S115A mutation eliminates an O-glycosylation site) [Beckham 2009]; S115A (site-directed mutagenesis, the S115A mutation eliminates an O-glycosylation site) [Beckham 2009]; knockdown of cathepsin B in K-562 cells by siRNA [Puissant 2010]; CatB silencing with siRNA in U87-MG cells [Gole 2009]

References:
[Brzin 1988] Brzin, J.; Popovic, T.; Drobnic-Kosorok, M.; Kotnik, M.; Turk, V. Inhibitors of cysteine proteinases from potato (1988), Biol. Chem. Hoppe-Seyler, 369, 233-238.
[Buttle 1988] Buttle, D.J.; Bonner, B.C.; Burnett, D.; Barrett, A.J. A catalytically active high-Mr form of human cathepsin B from sputum (1988), Biochem. J., 254, 693-699.
[Baricos 1988] Baricos, W.H.; Zhou, Y.; Mason, R.W.; Barrett, A.J. Human kidney cathepsins B and L. Characterization and potential role in degradation of glomerular basement membrane (1988), Biochem. J., 252, 301-304.
[Simon 1986] Simon, J.; Duffy, M.J. Characterization of a cathepsin B-like enzyme from breast cancer (1986), Biochem. Soc. Trans., 14, 460.
[Rich 1986] Rich, D.H.; Brown, M.A.; Barrett, A.J. Purification of cathepsin B by a new form of affinity chromatography (1986), Biochem. J., 235, 731-734.
[Gounaris 1982] Gounaris, A.D.; Slater, E.E. Cathepsin B from human renal cortex (1982), Biochem. J., 205, 295-302.
[Barrett 1981] Barrett, A.J.; Kirschke, H. Cathepsin B, Cathepsin H, and cathepsin L (1981), Methods Enzymol., 80, 535-561.
[Evans 1978] Evans, P.; Etherington, D.J. Characterisation of cathepsin B and collagenolytic cathepsin from human placenta (1978), Eur. J. Biochem., 83, 87-97.
[Swanson 1974] Swanson, A.A.; Martin, B.J.; Spicer, S.S. Human placental cathepsin B1. Isolation and some physical properties (1974), Biochem. J., 137, 223-228.
[Musil 1991] Musil, D.; Zucic, D.; Engh, R.A.; Mayr, I.; Huber, R.; Popovic, T.; Turk, V.; Towatari, T.; Katanuma, N.; Bode, W. The refined 2.15 A X-ray crystal structure of human liver cathepsin B: the structural basis for its specificity (1991), EMBO J., 10, 2321-2330.
[Quraishi 2001] Quraishi, O.; Storer, A.C. Identification of internal autoproteolytic cleavage sites within the prosegments of recombinant procathepsin B and procathepsin S. Contribution of a plausible unimolecular autoproteolytic event for the processing of zymogens belonging to the papain family (2001), J. Biol. Chem., 276, 8118-8124.
[Krupa 2002] Krupa, J.C.; Hasnain, S.; Nagler, D.K.; Menard, R.; Mort, J.S. S2' substrate specificity and the role of His110 and His111 in the exopeptidase activity of human cathepsin B (2002), Biochem. J., 361, 613-619.
[Melo 2001] Melo, R.L.; Barbosa Pozzo, R.C.; Alves, L.C.; Perissutti, E.; Caliendo, G.; Santagada, V.; Juliano, L.; Juliano, M.A. Synthesis and hydrolysis by cathepsin B of fluorogenic substrates with the general structure benzoyl-X-ARG-MCA containing non-natural basic amino acids at position X (2001), Biochim. Biophys. Acta, 1547, 82-94.
[Nakagomi 2002] Nakagomi, K.; Fujimura, A.; Maeda, H.; Sadakane, Y.; Fujii, N.; Akizawa, T.; Tanimura, T.; Hatanaka, Y. Isolation of novel peptides, cabin-1, -2, -3, and -4, that inhibit cathepsin B from a thermolysin digest of human plasma (2002), Biol. Pharm. Bull., 25, 564-568.
[Cathers 2002] Cathers, B.E.; Barrett, C.; Palmer, J.T.; Rydzewski, R.M. pH Dependence of inhibitors targeting the occluding loop of cathepsin B (2002), Bioorg. Chem., 30, 264-275.
[Taggart 2001] Taggart, C.C.; Lowe, G.J.; Greene, C.M.; Mulgrew, A.T.; O'Neill, S.J.; Levine, R.L.; McElvaney, N.G. Cathepsin B, L, and S cleave and inactivate secretory leucoprotease inhibitor (2001), J. Biol. Chem., 276, 33345-33352.
[Almeida 2001] Almeida, P.C.; Nantes, I.L.; Chagas, J.R.; Rizzi, C.C.; Faljoni-Alario, A.; Carmona, E.; Juliano, L.; Nader, H.B.; Tersariol, I.L. Cathepsin B activity regulation. Heparin-like glycosaminogylcans protect human cathepsin B from alkaline pH-induced inactivation (2001), J. Biol. Chem., 276, 944-951.
[Del Nery 2000] Del Nery, E.; Alves, L.C.; Melo, R.L.; Cesari, M.H.; Juliano, L.; Juliano, M.A. Specificity of cathepsin B to fluorescent substrates containing benzyl side-chain-substituted amino acids at P1 subsite (2000), J. Protein Chem., 19, 33-38.
[Lindkvist 2006] Lindkvist, B.; Fajardo, I.; Pejler, G.; Borgstrom, A. Cathepsin B activates human trypsinogen 1 but not proelastase 2 or procarboxypeptidase B (2006), Pancreatology, 6, 224-231.
[Troy 2004] Troy, A.M.; Sheahan, K.; Mulcahy, H.E.; Duffy, M.J.; Hyland, J.M.; ODonoghue, D.P. Expression of cathepsin B and L antigen and activity is associated with early colorectal cancer progression (2004), Eur. J. Cancer, 40, 1610-1616.
[Laurent-Matha 2006] Laurent-Matha, V.; Derocq, D.; Prebois, C.; Katunuma, N.; Liaudet-Coopman, E. Processing of human cathepsin D is independent of its catalytic function and auto-activation: involvement of cathepsins L and B (2006), J. Biochem., 139, 363-371.
[Premzl 2006] Premzl, A.; Turk, V.; Kos, J. Intracellular proteolytic activity of cathepsin B is associated with capillary-like tube formation by endothelial cells in vitro (2006), J. Cell. Biochem., 97, 1230-1240.
[Taha 2006] Taha, T.A.; El-Alwani, M.; Hannun, Y.A.; Obeid, L.M. Sphingosine kinase-1 is cleaved by cathepsin B in vitro: Identification of the initial cleavage sites for the protease (2006), FEBS Lett., 580, 6047-6054.
[Serveau-Avesque 2006] Serveau-Avesque, C.; Ferrer-Di Martino, M.; Herve-Grepinet, V.; Hazouard, E.; Gauthier, F.; Diot, E.; Lalmanach, G. Active cathepsins B, H, K, L and S in human inflammatory bronchoalveolar lavage fluids (2006), Biol. Cell., 98, 15-22.
[Hoang 2008a] Hoang, V.L.; Li, Y.; Kim, S.K. Cathepsin B inhibitory activities of phthalates isolated from a marine Pseudomonas strain (2008), Bioorg. Med. Chem. Lett., 18, 2083-2088.
[Fujisawa 2007] Fujisawa, A.; Kambe, N.; Saito, M.; Nishikomori, R.; Tanizaki, H.; Kanazawa, N.; Adachi, S.; Heike, T.; Sagara, J.; Suda, T.; Nakahata, T.; Miyachi, Y. Disease-associated mutations in CIAS1 induce cathepsin B-dependent rapid cell death of human THP-1 monocytic cells (2007), Blood, 109, 2903-2911.
[Bueth 2007] Bueth, H.; Luigi Buttigieg, P.; Ostafe, R.; Rehders, M.; Dannenmann, S.R.; Schaschke, N.; Stark, H.J.; Boukamp, P.; Brix, K. Cathepsin B is essential for regeneration of scratch-wounded normal human epidermal keratinocytes (2007), Eur. J. Cell Biol., 86, 747-761.
[Sandes 2007] Sandes, E.; Lodillinsky, C.; Cwirenbaum, R.; Argueelles, C.; Casabe, A.; Eijan, A.M. Cathepsin B is involved in the apoptosis intrinsic pathway induced by Bacillus Calmette-Guerin in transitional cancer cell lines (2007), Int. J. Mol. Med., 20, 823-828.
[Nagaraj 2006] Nagaraj, N.S.; Vigneswaran, N.; Zacharias, W. Cathepsin B mediates TRAIL-induced apoptosis in oral cancer cells (2006), J. Cancer Res. Clin. Oncol., 132, 171-183.
[Hasan 2006] Hasan, L.; Mazzucchelli, L.; Liebi, M.; Lis, M.; Hunger, R.E.; Tester, A.; Overall, C.M.; Wolf, M. Function of liver activation-regulated chemokine/CC chemokine ligand 20 is differently affected by cathepsin B and cathepsin D processing (2006), J. Immunol., 176, 6512-6522.
[Gunatilleke 2008b] Gunatilleke, S.S.; Barrios, A.M. Tuning the Au(I)-mediated inhibition of cathepsin B through ligand substitutions (2008), J. Inorg. Biochem., 102, 555-563.
[Rhee 2009] Rhee, S.H.; Kang, J.; Nahm, D.S. Cystatins and cathepsin B during orthodontic tooth movement (2009), Am. J. Orthod. Dentofacial. Orthop., 135, 99-105.
[Hamer 2009] Hamer, I.; Delaive, E.; Dieu, M.; Abdel-Sater, F.; Mercy, L.; Jadot, M.; Arnould, T. Up-regulation of cathepsin B expression and enhanced secretion in mitochondrial DNA-depleted osteosarcoma cells (2009), Biol. Cell, 101, 31-41.
[Kim 2008] Kim, S.H.; Jhon, D.J.; Song, J.H.; No, J.S.; Kang, N.S. Effect of novel N-cyano-tetrahydro-pyridazine compounds, a class of cathepsin K inhibitors, on the bone resorptive activity of mature osteoclasts (2008), Bioorg. Med. Chem. Lett., 18, 3988-3991.
[Herszenyi 2008a] Herszenyi, L.; Farinati, F.; Cardin, R.; Istvan, G.; Molnar, L.D.; Hritz, I.; De Paoli, M.; Plebani, M.; Tulassay, Z. Tumor marker utility and prognostic relevance of cathepsin B, cathepsin L, urokinase-type plasminogen activator, plasminogen activator inhibitor type-1, CEA and CA 19-9 in colorectal cancer (2008), BMC Cancer, 8, 194.
[Abu Ajaj 2009] Abu Ajaj, K.; Graeser, R.; Fichtner, I.; Kratz, F. In vitro and in vivo study of an albumin-binding prodrug of doxorubicin that is cleaved by cathepsin B (2009), Cancer Chemother. Pharmacol., 64, 413-418.
[Hwang 2009a] Hwang, J.H.; Lee, S.H.; Lee, K.H.; Lee, K.Y.; Kim, H.; Ryu, J.K.; Yoon, Y.B.; Kim, Y.T. Cathepsin B is a target of Hedgehog signaling in pancreatic cancer (2009), Cancer Lett., 273, 266-272.
[Herszenyi 2008b] Herszenyi, L.; Istvan, G.; Cardin, R.; De Paoli, M.; Plebani, M.; Tulassay, Z.; Farinati, F. Serum cathepsin B and plasma urokinase-type plasminogen activator levels in gastrointestinal tract cancers (2008), Eur. J. Cancer Prev., 17, 438-445.
[Cavallo-Medved 2009] Cavallo-Medved, D.; Rudy, D.; Blum, G.; Bogyo, M.; Caglic, D.; Sloane, B.F. Live-cell imaging demonstrates extracellular matrix degradation in association with active cathepsin B in caveolae of endothelial cells during tube formation (2009), Exp. Cell Res., 315, 1234-1246.
[Tsai 2009] Tsai, H.T.; Wang, P.H.; Tee, Y.T.; Lin, L.Y.; Hsieh, Y.S.; Yang, S.F. Imbalanced serum concentration between cathepsin B and cystatin C in patients with pelvic inflammatory disease (2009), Fertil. Steril., 91, 549-555.
[Czyzewska 2008] Czyzewska, J.; Guzinska-Ustymowicz, K.; Kemona, A.; Bandurski, R. The expression of matrix metalloproteinase 9 and cathepsin B in gastric carcinoma is associated with lymph node metastasis, but not with postoperative survival (2008), Folia Histochem. Cytobiol., 46, 57-64.
[Devetzi 2009] Devetzi, M.; Scorilas, A.; Tsiambas, E.; Sameni, M.; Fotiou, S.; Sloane, B.F.; Talieri, M. Cathepsin B protein levels in endometrial cancer: Potential value as a tumour biomarker (2009), Gynecol. Oncol., 112, 531-536.
[Redzynia 2008] Redzynia, I.; Ljunggren, A.; Abrahamson, M.; Mort, J.S.; Krupa, J.C.; Jaskolski, M.; Bujacz, G. Displacement of the occluding loop by the parasite protein, chagasin, results in efficient inhibition of human cathepsin B (2008), J. Biol. Chem., 283, 22815-22825.
[Yamaguchi 2008] Yamaguchi, T.; Naruishi, K.; Arai, H.; Nishimura, F.; Takashiba, S. IL-6/sIL-6R enhances cathepsin B and L production via caveolin-1-mediated JNK-AP-1 pathway in human gingival fibroblasts (2008), J. Cell. Physiol., 217, 423-432.
[Elkaim 2008] Elkaim, R.; Werner, S.; Kocgozlu, L.; Tenenbaum, H. P. gingivalis regulates the expression of cathepsin B and cystatin C (2008), J. Dent. Res., 87, 932-936.
[Ha 2008] Ha, S.D.; Martins, A.; Khazaie, K.; Han, J.; Chan, B.M.; Kim, S.O. Cathepsin B is involved in the trafficking of TNF-alpha-containing vesicles to the plasma membrane in macrophages (2008), J. Immunol., 181, 690-697.
[Fricker 2008] Fricker, S.P.; Mosi, R.M.; Cameron, B.R.; Baird, I.; Zhu, Y.; Anastassov, V.; Cox, J.; Doyle, P.S.; Hansell, E.; Lau, G.; Langille, J.; Olsen, M.; Qin, L.; Skerlj, R.; Wong, R.S.; Santucci, Z.; McKerrow, J.H. Metal compounds for the treatment of parasitic diseases (2008), J. Inorg. Biochem., 102, 1839-1845.
[Giusti 2008] Giusti, I.; D'Ascenzo, S.; Millimaggi, D.; Taraboletti, G.; Carta, G.; Franceschini, N.; Pavan, A.; Dolo, V. Cathepsin B mediates the pH-dependent proinvasive activity of tumor-shed microvesicles (2008), Neoplasia, 10, 481-488.
[Schenker 2008] Schenker, P.; Alfarano, P.; Kolb, P.; Caflisch, A.; Baici, A. A double-headed cathepsin B inhibitor devoid of warhead (2008), Protein Sci., 17, 2145-2155.
[Aoki 2008] Aoki, T.; Kataoka, H.; Ishibashi, R.; Nozaki, K.; Hashimoto, N. Cathepsin B, K, and S are expressed in cerebral aneurysms and promote the progression of cerebral aneurysms (2008), Stroke, 39, 2603-2610.
[Geraghty 2008] Geraghty, P.; Rogan, M.P.; Greene, C.M.; Brantly, M.L.; ONeill, S.J.; Taggart, C.C.; McElvaney, N.G. Alpha-1-antitrypsin aerosolised augmentation abrogates neutrophil elastase-induced expression of cathepsin B and matrix metalloprotease 2 in vivo and in vitro (2008), Thorax, 63, 621-626.
[Wang 2008] Wang, C.; Jiang, Z.; Yao, J.; Wu, X.; Sun, L.; Liu, C.; Duan, W.; Yan, M.; Sun, L.; Liu, J.; Zhang, L. Participation of cathepsin B in emodin-induced apoptosis in HK-2 cells (2008), Toxicol. Lett., 181, 196-204.
[Colin 2009] Colin, C.; Voutsinos-Porche, B.; Nanni, I.; Fina, F.; Metellus, P.; Intagliata, D.; Baeza, N.; Bouvier, C.; Delfino, C.; Loundou, A.; Chinot, O.; Lah, T.; Kos, J.; Martin, P.M.; Ouafik, L.; Figarella-Branger, D. High expression of cathepsin B and plasminogen activator inhibitor type-1 are strong predictors of survival in glioblastomas (2009), Acta Neuropathol., 118, 745-754.
[Li 2009a] Li, J.H.; DAlessio, A.; Pober, J.S. Lipopolysaccharide can trigger a cathepsin B-dependent programmed death response in human endothelial cells (2009), Am. J. Pathol., 175, 1124-1135.
[Momeny 2010] Momeny, M.; Malehmir, M.; Zakidizaji, M.; Ghasemi, R.; Ghadimi, H.; Shokrgozar, M.A.; Emami, A.H.; Nafissi, S.; Ghavamzadeh, A.; Ghaffari, S.H. Silibinin inhibits invasive properties of human glioblastoma U87MG cells through suppression of cathepsin B and nuclear factor kappa B-mediated induction of matrix metalloproteinase 9 (2010), Anticancer Drugs, 21, 252-260.
[Morishige 2010] Morishige, T.; Yoshioka, Y.; Tanabe, A.; Yao, X.; Tsunoda, S.; Tsutsumi, Y.; Mukai, Y.; Okada, N.; Nakagawa, S. Titanium dioxide induces different levels of IL-1beta production dependent on its particle characteristics through caspase-1 activation mediated by reactive oxygen species and cathepsin B (2010), Biochem. Biophys. Res. Commun., 392, 160-165.
[Hwang 2009b] Hwang, S.Y.; Yoo, B.C.; Jung, J.W.; Oh, E.S.; Hwang, J.S.; Shin, J.A.; Kim, S.Y.; Cha, S.H.; Han, I.O. Induction of glioma apoptosis by microglia-secreted molecules: The role of nitric oxide and cathepsin B (2009), Biochim. Biophys. Acta, 1793, 1656-1668.
[Pucer 2010] Pucer, A.; Castino, R.; Mirkovi?, B.; Falnoga, I.; Slejkovec, Z.; Isidoro, C.; Lah, T.T. Differential role of cathepsins B and L in autophagy-associated cell death induced by arsenic trioxide in U87 human glioblastoma cells (2010), Biol. Chem., 391, 519-531.
[Song 2010] Song, G.; Bailey, D.W.; Dunlap, K.A.; Burghardt, R.C.; Spencer, T.E.; Bazer, F.W.; Johnson, G.A. Cathepsin B, cathepsin L, and cystatin C in the porcine uterus and placenta: potential roles in endometrial/placental remodeling and in fluid-phase transport of proteins secreted by uterine epithelia across placental areolae (2010), Biol. Reprod., 82, 854-864.
[Kenig 2010] Kenig, S.; Alonso, M.B.; Mueller, M.M.; Lah, T.T. Glioblastoma and endothelial cells cross-talk, mediated by SDF-1, enhances tumour invasion and endothelial proliferation by increasing expression of cathepsins B, S, and MMP-9 (2010), Cancer Lett., 289, 53-61.
[Colella 2010] Colella, R.; Lu, G.; Glazewski, L.; Korant, B.; Matlapudi, A.; England, M.R.; Craft, C.; Frantz, C.N.; Mason, R.W. Induction of cell death in neuroblastoma by inhibition of cathepsins B and L (2010), Cancer Lett., 294, 195-203.
[Bhoopathi 2010] Bhoopathi, P.; Chetty, C.; Gujrati, M.; Dinh, D.H.; Rao, J.S.; Lakka, S. Cathepsin B facilitates autophagy-mediated apoptosis in SPARC overexpressed primitive neuroectodermal tumor cells (2010), Cell Death Differ., 17, 1529-1539.
[Tomoo 2010] Tomoo, K. Development of cathepsin inhibitors and structure-based design of cathepsin B-specific inhibitor (2010), Curr. Top. Med. Chem., 10, 696-707.
[Huryn 2009] Huryn, D.M.; Smith, A.B. The identification, characterization and optimization of small molecule probes of cysteine proteases: experiences of the Penn center for molecular discovery with cathepsin B and cathepsin L (2009), Curr. Top. Med. Chem., 9, 1206-1216.
[Spencer 2009a] Spencer, J.; Casini, A.; Zava, O.; Rathnam, R.P.; Velhanda, S.K.; Pfeffer, M.; Callear, S.K.; Hursthouse, M.B.; Dyson, P.J. Excellent correlation between cathepsin B inhibition and cytotoxicity for a series of palladacycles (2009), Dalton Trans., 2009, 10731-10735.
[Casini 2010] Casini, A.; Edafe, F.; Erlandsson, M.; Gonsalvi, L.; Ciancetta, A.; Re, N.; Ienco, A.; Messori, L.; Peruzzini, M.; Dyson, P.J. Rationalization of the inhibition activity of structurally related organometallic compounds against the drug target cathepsin B by DFT (2010), Dalton Trans., 39, 5556-5563.
[Kolwijck 2010a] Kolwijck, E.; Kos, J.; Obermajer, N.; Span, P.N.; Thomas, C.M.; Massuger, L.F.; Sweep, F.C. The balance between extracellular cathepsins and cystatin C is of importance for ovarian cancer (2010), Eur. J. Clin. Invest., 40, 591-599.
[Mirkovic 2009] Mirkovic, B.; Premzl, A.; Hodnik, V.; Doljak, B.; Jevnikar, Z.; Anderluh, G.; Kos, J. Regulation of cathepsin B activity by 2A2 monoclonal antibody (2009), FEBS J., 276, 4739-4751.
[Pungercar 2009] Pungercar, J.R.; Caglic, D.; Sajid, M.; Dolinar, M.; Vasiljeva, O.; Pozgan, U.; Turk, D.; Bogyo, M.; Turk, V.; Turk, B. Autocatalytic processing of procathepsin B is triggered by proenzyme activity (2009), FEBS J., 276, 660-668.
[Moles 2009] Moles, A.; Tarrats, N.; Fernandez-Checa, J.C.; Mari, M. Cathepsins B and D drive hepatic stellate cell proliferation and promote their fibrogenic potential (2009), Hepatology, 49, 1297-1307.
[Reich 2009] Reich, M.; Wieczerzak, E.; Jankowska, E.; Palesch, D.; Boehm, B.O.; Burster, T. Specific cathepsin B inhibitor is cell-permeable and activates presentation of TTC in primary human dendritic cells (2009), Immunol. Lett., 123, 155-159.
[Beckham 2009] Beckham, S.A.; Piedrafita, D.; Phillips, C.I.; Samarawickrema, N.; Law, R.H.; Smooker, P.M.; Quinsey, N.S.; Irving, J.A.; Greenwood, D.; Verhelst, S.H.; Bogyo, M.; Turk, B.; Coetzer, T.H.; Wijeyewickrema, L.C.; Spithill, T.W.; Pike, R.N. A major cathepsin B protease from the liver fluke Fasciola hepatica has atypical active site features and a potential role in the digestive tract of newly excysted juvenile parasites (2009), Int. J. Biochem. Cell Biol., 41, 1601-1612.
[Kolwijck 2010b] Kolwijck, E.; Massuger, L.F.; Thomas, C.M.; Span, P.N.; Krasovec, M.; Kos, J.; Sweep, F.C. Cathepsins B, L and cystatin C in cyst fluid of ovarian tumors (2010), J. Cancer Res. Clin. Oncol., 136, 771-778.
[Duncan 2009] Duncan, J.A.; Gao, X.; Huang, M.T.; OConnor, B.P.; Thomas, C.E.; Willingham, S.B.; Bergstralh, D.T.; Jarvis, G.A.; Sparling, P.F.; Ting, J.P. Neisseria gonorrhoeae activates the proteinase cathepsin B to mediate the signaling activities of the NLRP3 and ASC-containing inflammasome (2009), J. Immunol., 182, 6460-6469.
[Puissant 2010] Puissant, A.; Colosetti, P.; Robert, G.; Cassuto, J.P.; Raynaud, S.; Auberger, P. Cathepsin B release after imatinib-mediated lysosomal membrane permeabilization triggers BCR-ABL cleavage and elimination of chronic myelogenous leukemia cells (2010), Leukemia, 24, 115-124.
[Joy 2010] Joy, B.; Sivadasan, R.; Abraham T, E.; John, M.; Sobhan, P.K.; Seervi, M.; Santhoshkumar, T.R. Lysosomal destabilization and cathepsin B contributes for cytochrome c release and caspase activation in embelin-induced apoptosis (2010), Mol. Carcinog., 49, 324-336.
[Gole 2009] Gole, B.; Duran Alonso, M.B.; Dolenc, V.; Lah, T. Post-translational regulation of cathepsin B, but not of other cysteine cathepsins, contributes to increased glioblastoma cell invasiveness in vitro (2009), Pathol. Oncol. Res., 15, 711-723.
[Murata 2010] Murata, R.M.; Yatsuda, R.; dos Santos, M.H.; Kohn, L.K.; Martins, F.T.; Nagem, T.J.; Alencar, S.M.; de Carvalho, J.E.; Rosalen, P.L. Antiproliferative effect of benzophenones and their influence on cathepsin activity (2010), Phytother. Res., 24, 379-383.
[Bien 2010] Bien, S.; Rimmbach, C.; Neumann, H.; Niessen, J.; Reimer, E.; Ritter, C.A.; Rosskopf, D.; Cinatl, J.; Michaelis, M.; Schroeder, H.W.; Kroemer, H.K. Doxorubicin-induced cell death requires cathepsin B in HeLa cells (2010), Biochem. Pharmacol., 80, 1466-1477.
[Asai 2011] Asai, M.; Yagishita, S.; Iwata, N.; Saido, T.C.; Ishiura, S.; Maruyama, K. An alternative metabolic pathway of amyloid precursor protein C-terminal fragments via cathepsin B in a human neuroglioma model (2011), FASEB J., 25, 3720-3730.
[Wisastra 2011] Wisastra, R.; Ghizzoni, M.; Maarsingh, H.; Minnaard, A.J.; Haisma, H.J.; Dekker, F.J. Isothiazolones; thiol-reactive inhibitors of cysteine protease cathepsin B and histone acetyltransferase PCAF (2011), Org. Biomol. Chem., 9, 1817-1822.
[Gogiel 2012] Gogiel, T.; Galewska, Z.; Romanowicz, L. Differential distribution of cathepsin B in human umbilical cord tissues (2012), Acta Biochim. Pol., 59, 679-684.
[Wyczalkowska-Tomasik 2012] Wyczalkowska-Tomasik, A.; Plczek, L. Cathepsin B and L activity in the serum during the human aging process: cathepsin B and L in aging (2012), Arch. Gerontol. Geriatr., 55, 735-738.
[Morchang 2013] Morchang, A.; Panaampon, J.; Suttitheptumrong, A.; Yasamut, U.; Noisakran, S.; Yenchitsomanus, P.T.; Limjindaporn, T. Role of cathepsin B in dengue virus-mediated apoptosis (2013), Biochem. Biophys. Res. Commun., 438, 20-25.
[Edem 2014] Edem, P.E.; Czorny, S.; Valliant, J.F. Synthesis and evaluation of radioiodinated acyloxymethyl ketones as activity-based probes for cathepsin B (2014), J. Med. Chem., 57, 9564-9577.
[Bian 2015] Bian, B.; Mongrain, S.; Cagnol, S.; Langlois, M.; Boulanger, J.; Bernatchez, G.; Carrier, J.; Boudreau, F.; Rivard, N. Cathepsin B promotes colorectal tumorigenesis, cell invasion, and metastasis (2015), Mol. Carcinog., 55, 671-687.
[Zhang 2017] Zhang, X.; Yang, X.; Wang, H.; Li, S.; Guo, K.; Jiang, D.; Xiao, J.; Liang, D. Design, synthesis, and structure-activity relationship study of epoxysuccinyl-peptide derivatives as cathepsin B inhibitors (2017), Biol. Pharm. Bull., 40, 1240-1246 .
[Sosic 2018] Sosic, I.; Mitrovic, A.; Curic, H.; Knez, D.; Brodnik Zugelj, H.; Stefane, B.; Kos, J.; Gobec, S. Cathepsin B inhibitors Further exploration of the nitroxoline core (2018), Bioorg. Med. Chem. Lett., 28, 1239-1247 .
[Mijanovic 2019] Mijanovic, O.; Brankovic, A.; Panin, A.N.; Savchuk, S.; Timashev, P.; Ulasov, I.; Lesniak, M.S. Cathepsin B A sellsword of cancer progression (2019), Cancer Lett., 449, 207-214 .
[Chen 2018] Chen, N.; Ou, Z.; Zhang, W.; Zhu, X.; Li, P.; Gong, J. Cathepsin B regulates non-canonical NLRP3 inflammasome pathway by modulating activation of caspase-11 in Kupffer cells (2018), Cell Prolif., 51, e12487 .
[Kryczka 2019] Kryczka, J.; Papiewska-Pajak, I.; Kowalska, M.A.; Boncela, J. Cathepsin B is upregulated and mediates ECM degradation in dolon adenocarcinoma HT29 cells overexpressing snail (2019), Cells, 8, 203 .